A drug

Properties
- Formula: C3970H6275N1047O1302S21
- Exact mass: 90122.1129
- Mol weight: 90176.94

Efficacy
- Antineoplastic

Targets
- HSP90B1 (GP96)

The drug described above: Vitespen (USAN)
KEGG drug D06667
Also called: Oncophage (TN)

Classification
- Target-based classification of drugs > Not elsewhere classified > Genetic information processing > Chaperone and folding catalyst > HSP90B1 (GP96)

Comment
- Autologous heat shock protein immuno-stimulant for the treatment of cancer

Cross-references
- CAS: 492448-75-6
- PubChem: 47208318
